MNXR200464: reaction in the MetaNetX namespace

Reaction: UDP + alpha-D-Gal-(1->3)-beta-D-ManNAc-(1->3)-alpha-L-FucNAc-(1->3)-alpha-D-GalNAc-PP-Und + H(+) = UDP-alpha-D-galactose + beta-D-ManNAc-(1->3)-alpha-L-FucNAc-(1->3)-alpha-D-GalNAc-PP-Und
Mass and charge balanced.
Compounds:
- UDP (MNXM1102128; chebi:58223), C9H11N2O12P2, charge -3, SMILES O=C1C=CN([C@@H]2O[C@H](COP(=O)([O-])OP(=O)([O-])[O-])[C@@H](O)[C@H]2O)C(=O)N1
- alpha-D-Gal-(1->3)-beta-D-ManNAc-(1->3)-alpha-L-FucNAc-(1->3)-alpha-D-GalNAc-PP-Und (MNXM1560110; metacycM:CPD-26544), C85H139N3O26P2, charge -2, SMILES CC(=O)N[C@@H]1[C@@H](O[C@H]2[C@@H](O)[C@@H](CO)O[C@H](OP(=O)([O-])OP(=O)([O-])OC/C=C(/C)CC/C=C(/C)CC/C=C(/C)CC/C=C(/C)CC/C=C(/C)CC/C=C(/C)CC/C=C(/C)CC/C=C(/C)CC/C=C(\C)CC/C=C(\C)CCC=C(C)C)[C@@H]2NC(C)=O)O[C@@H](C)[C@@H](O)[C@H]1O[C@@H]1O[C@H](CO)[C@@H](O)[C@H](O[C@H]2O[C@H](CO)[C@H](O)[C@H](O)[C@H]2O)[C@@H]1NC(C)=O
- H(+) (MNXM1; mnx:PROTON), H, charge 1, SMILES [H+]
- UDP-alpha-D-galactose (MNXM1104754; chebi:66914), C15H22N2O17P2, charge -2, SMILES O=C1C=CN([C@@H]2O[C@H](COP(=O)([O-])OP(=O)([O-])O[C@H]3O[C@H](CO)[C@H](O)[C@H](O)[C@H]3O)[C@@H](O)[C@H]2O)C(=O)N1
- beta-D-ManNAc-(1->3)-alpha-L-FucNAc-(1->3)-alpha-D-GalNAc-PP-Und (MNXM1560109; metacycM:CPD-26543), C79H129N3O21P2, charge -2, SMILES CC(=O)N[C@@H]1[C@H](O[C@@H]2[C@H](O)[C@H](C)O[C@H](O[C@H]3[C@@H](O)[C@@H](CO)O[C@H](OP(=O)([O-])OP(=O)([O-])OC/C=C(/C)CC/C=C(/C)CC/C=C(/C)CC/C=C(/C)CC/C=C(/C)CC/C=C(/C)CC/C=C(/C)CC/C=C(/C)CC/C=C(\C)CC/C=C(\C)CCC=C(C)C)[C@@H]3NC(C)=O)[C@H]2NC(C)=O)O[C@H](CO)[C@@H](O)[C@@H]1O
EC numbers: 2.4.1

The same reaction in each source database:
- MetaCyc RXN-24002: UDP-alpha-D-galactose + beta-D-ManNAc-(1->3)-alpha-L-FucNAc-(1->3)-alpha-D-GalNAc-PP-Und => alpha-D-Gal-(1->3)-beta-D-ManNAc-(1->3)-alpha-L-FucNAc-(1->3)-alpha-D-GalNAc-PP-Und + UDP + H+
